probable transcriptional regulator (PA2601)

Organism: Pseudomonas aeruginosa PAO1
Location: Cytoplasmic
General function: regulation of transcription, DNA-templated
Specific function: sequence-specific DNA binding transcription factor activity

Gene Ontology
Function: sequence-specific DNA binding transcription factor activity
Process: regulation of transcription, DNA-templated